SSRP1: innate immunity interactions
Curated in InnateDB. Organism: Homo sapiens.

- EEB physically associates with SSRP1 (physical association). anti bait coimmunoprecipitation, epithelial cell, prostate gland, PMID 24457600
- RNF2 (RING1B) physically associates with SSRP1 (physical association). anti bait coimmunoprecipitation, epithelial cell, prostate gland, PMID 24457600